CORO7-PAM16 (Homo sapiens): relations recorded in Comparative Toxicogenomics Database

CORO7-PAM16 is affected by 4,4'-sulfonyldiphenol [PMID 34186270]; bisphenol A [PMID 34186270]; doxorubicin [PMID 29803840]; ivermectin [PMID 32959892]; ozone [PMID 35430440]; urethane [PMID 28818685].